Organism: Histophilus somni (strain 129Pt) (Haemophilus somnus)

Sub-pathway: D-ribose 5-phosphate from beta-D-ribopyranose
Step 1 of 2: D-ribose pyranase, gene rbsD (HS_0223), UniProt Q0I1S1, EC 5.4.99.62
  beta-D-ribopyranose = beta-D-ribofuranose [RHEA:25432]
  Location: Cytoplasm
  Function: Catalyzes the interconversion of beta-pyran and beta-furan forms of D-ribose.
  Evidence for the pathway: by sequence model

Pathway: D-ribose degradation (carbohydrate metabolism) in Histophilus somni (strain 129Pt) (Haemophilus somnus).
